A human signalling or metabolic network element (an asterisk marks a variant)

[Definition]
Gly+Lipoyl-H -- GLDC >> AMT -> MTHF+Dihydrolipoyl-H

[Steps]
1) Gly+Lipoyl-H (Glycine+Lipoylprotein) is converted or moved to MTHF+Dihydrolipoyl-H (5, 10-Methylenetetrahydrofolate+Dihydrolipoylprotein) by GLDC, then AMT.

[Metabolites]
Glycine (C00037)
[H-protein]-lipoyllysine (C02051)
5,10-Methylenetetrahydrofolate (C00143)
[H-protein]-dihydrolipoyllysine (C02972)

[Genes]
GLDC; glycine decarboxylase (GeneID 2731)
AMT; aminomethyltransferase (GeneID 275)

This network is Glycine cleavage system, Gly to MTHF.
KEGG network element N01613, Homo sapiens
Type: Reference

[Network maps]
Glycine, serine and arginine metabolism (nt06033)
Lipoic acid metabolism (nt06032)

[Pathways]
Glycine, serine and threonine metabolism (hsa00260)

[References]
Applegarth DA and Toone JR. Nonketotic hyperglycinemia (glycine encephalopathy): laboratory diagnosis. Mol Genet Metab 74:139-46 (2001) doi:10.1006/mgme.2001.3224
